Casp1: innate immunity interactions
Curated in InnateDB. Organism: Mus musculus.

Flii physically associates with Casp1 (physical association). anti tag coimmunoprecipitation, epithelial cell, kidney cell line, PMID 23942110
Nlrp3 physically associates with Casp1 (physical association). anti bait coimmunoprecipitation, blood, PMID 23994575
Nlrp3, Pycard and Casp1 physically associate with Flii (physical association). anti bait coimmunoprecipitation, peritoneal macrophage, peritoneum, PMID 23942110